Reaction: NADP(+) (MNXM5) + Thioredoxin (MNXM741334) = trdox (MNXM729079) + NADPH (MNXM738702)
Mass and charge balanced.
Compounds:
- NADP(+) (MNXM5; chebi:58349), C21H25N7O17P3, charge -3, SMILES NC(=O)C1=CC=C[N+]([C@@H]2O[C@H](COP(=O)([O-])OP(=O)([O-])OC[C@H]3O[C@@H](N4C=NC5=C4N=CN=C5N)[C@H](OP(=O)([O-])[O-])[C@@H]3O)[C@@H](O)[C@H]2O)=C1
- Thioredoxin (MNXM741334; keggC:C00342), C10H14N4O4S2*4, charge 0, SMILES [*]N[C@@H](CS)C(=O)N[C@@H]([*])C(=O)N[C@@H]([*])C(=O)N[C@@H](CS)C([*])=O
- trdox (MNXM729079; seedM:cpd11420), C10H13N4O4S2*4, charge 1, SMILES [*][NH2+][C@H]1CSSC[C@@H](C([*])=O)NC(=O)[C@H]([*])NC(=O)[C@H]([*])NC1=O
- NADPH (MNXM738702; chebi:57783), C21H26N7O17P3, charge -4, SMILES NC(=O)C1=CN([C@@H]2O[C@H](COP(=O)([O-])OP(=O)([O-])OC[C@H]3O[C@@H](N4C=NC5=C4N=CN=C5N)[C@H](OP(=O)([O-])[O-])[C@@H]3O)[C@@H](O)[C@H]2O)C=CC1

The same reaction in each source database:
- ModelSEED: NADPH + H+ + trdox = NADP + trdrd

Names: NADPH:oxidized-thioredoxin oxidoreductase; R02016; Thioredoxin reductase (NADPH); thioredoxin reductase; thioredoxin reductase (NADPH); thioredoxinreductase-NADPH; TRDRm; rxn1563_p; thioredoxin-disulfide reductase (NADPH)
EC numbers: 1.6.4.5 (Transferred entry: 1.8.1.9); 1.8.1.9 (thioredoxin-disulfide reductase (NADPH))
Source identifiers: ModelSEED rxn05289, ModelSEED rxn30441, ModelSEED rxn32758
MetaNetX MNXR146530
